Reaction: ATP + Hydrogencarbonate + Holo-[carboxylase] <-> ADP + Phosphate + Carboxybiotin-carboxyl-carrier protein (SABIO-RK)

Bacillus thermodenitrificans: pyruvate carboxylase (EC 6.4.1.1), pycA (Q05FZ3). Source: Protein engineering of pyruvate carboxylase: investigation on the function of acetyl-CoA and the quaternary structure (PMID 15030490).
  Holo-[carboxylase] + Hydrogencarbonate + ATP => ADP + Phosphate + Carboxybiotin-carboxyl-carrier protein; cofactor Biotin; rate law Michaelis-Menten; recombinant; pH 8, 30 °C; concentration(Biotin) 0.1 M, Km(ATP) 0.00054 ± 4e-05 M, concentration(ATP) 0 to 0.001 M, concentration(Hydrogencarbonate) 0.1 M, Vmax 0.03983 ± 0.001667 katal mol^-1
  Holo-[carboxylase] + Hydrogencarbonate + ATP => ADP + Carboxybiotin-carboxyl-carrier protein + Phosphate; cofactor Biotin; rate law Substrate inhibition; recombinant; pH 8, 30 °C; concentration(Biotin) 0.1 M, concentration(ATP) 0 to 0.005 M, concentration(Hydrogencarbonate) 0.1 M, Vmax 0.06517 ± 0.006667 katal mol^-1, Km(ATP) 0.00103 ± 0.00015 M
  Hydrogencarbonate + ATP + Holo-[carboxylase] => Carboxybiotin-carboxyl-carrier protein + Phosphate + ADP; cofactor Biotin; rate law Michaelis-Menten; recombinant; pH 8, 30 °C; concentration(Hydrogencarbonate) 0.0005 to 0.1 M, concentration(ATP) 0.002 M, Km(Hydrogencarbonate) 0.0622 M, concentration(Biotin) 0.1 M, Vmax 0.043 ± 0.002 katal mol^-1
  Holo-[carboxylase] + Hydrogencarbonate + ATP => ADP + Phosphate + Carboxybiotin-carboxyl-carrier protein; cofactor Biotin; recombinant; pH 8, 30 °C; concentration(ATP) 0.002 M, concentration(Biotin) 0 to 0.1 M, Vmax 0.03983 ± 0.002 katal mol^-1, concentration(Hydrogencarbonate) 0.1 M, Km(Biotin) 0.0509 M
Escherichia coli: biotin carboxylase (EC 6.3.4.14), accC (P24182). Source: Mutations at four active site residues of biotin carboxylase abolish substrate-induced synergism by biotin (PMID 10079084).
  Hydrogencarbonate + ATP + Holo-[carboxylase] => ADP + Phosphate + Carboxybiotin-carboxyl-carrier protein; rate law Michaelis-Menten; recombinant; pH 8, 25 °C; Km(Holo-[carboxylase]) 0.134 ± 0.0138 M, Vmax/Km(Holo-[carboxylase]) 9.833 ± 1.333 M^-1 s^-1, Vmax 1.31 ± 0.05333 s^-1
  Hydrogencarbonate + ATP + Holo-[carboxylase] => ADP + Phosphate + Carboxybiotin-carboxyl-carrier protein
  Holo-[carboxylase] + ATP + Hydrogencarbonate => Phosphate + Carboxybiotin-carboxyl-carrier protein + ADP
  ATP + Holo-[carboxylase] + Hydrogencarbonate => Phosphate + Carboxybiotin-carboxyl-carrier protein + ADP
  Holo-[carboxylase] + Hydrogencarbonate + ATP => ADP + Phosphate + Carboxybiotin-carboxyl-carrier protein
Escherichia coli: biotin carboxylase (EC 6.3.4.14), accC (P24182). Source: Do cysteine 230 and lysine 238 of biotin carboxylase play a role in the activation of biotin? (PMID 10747803).
  Hydrogencarbonate + Holo-[carboxylase] + ATP => ADP + Carboxybiotin-carboxyl-carrier protein + Phosphate; rate law Michaelis-Menten; recombinant; pH 8, 25 °C; concentration(ATP) 0.009 M, kcat 1.23 ± 0.06333 s^-1, Km(Holo-[carboxylase]) 0.122 ± 0.017 M, concentration(Hydrogencarbonate) 0.07 M
  Hydrogencarbonate + ATP + Holo-[carboxylase] => Phosphate + ADP + Carboxybiotin-carboxyl-carrier protein
  ATP + Hydrogencarbonate + Holo-[carboxylase] => ADP + Carboxybiotin-carboxyl-carrier protein + Phosphate; inhibited by N-Ethylmaleimide; rate law Michaelis-Menten; recombinant; pH 8, 25 °C; concentration(Holo-[carboxylase]) 0.1 M, kcat 0.001 ± 6.667e-05 s^-1, concentration(Hydrogencarbonate) 0.015 M, concentration(N-Ethylmaleimide) 0.006 M, concentration(ATP) 0.003 M
  ATP + Holo-[carboxylase] + Hydrogencarbonate => Carboxybiotin-carboxyl-carrier protein + Phosphate + ADP; inhibited by N-Ethylmaleimide
Escherichia coli: biotin carboxylase (EC 6.3.4.14), accC (P24182). Source: Site-directed mutagenesis of ATP binding residues of Biotin carboxylase (PMID 11346647).
  ATP + Hydrogencarbonate + Holo-[carboxylase] => Phosphate + ADP + Carboxybiotin-carboxyl-carrier protein; cofactor Mg2+
  Hydrogencarbonate + Holo-[carboxylase] + ATP => Phosphate + Carboxybiotin-carboxyl-carrier protein + ADP; cofactor Mg2+
  Hydrogencarbonate + Holo-[carboxylase] + ATP => Carboxybiotin-carboxyl-carrier protein + ADP + Phosphate; cofactor Mg2+
  Hydrogencarbonate + ATP + Holo-[carboxylase] => Phosphate + Carboxybiotin-carboxyl-carrier protein + ADP; cofactor Mg2+
  values for mutant H209A, pH 8.0, 25.0 °C: Km(Holo-[carboxylase]) 1.234 M
  values for mutant E276Q, pH 8.0, 25.0 °C: Km(Holo-[carboxylase]) 0.137 M
  values for mutant K159Q, pH 8.0, 25.0 °C: Km(Holo-[carboxylase]) 0.125 M
  values for mutant K116A, pH 8.0, 25.0 °C: Km(Holo-[carboxylase]) 0.147 M
Escherichia coli: biotin carboxylase (EC 6.3.4.14), accC (P24182). Source: Kinetic characterization of mutations found in propionic acidemia and methylcrotonylglycinuria: evidence for cooperativity in biotin carboxylase (PMID 14960587).
  Holo-[carboxylase] + Hydrogencarbonate + ATP => Carboxybiotin-carboxyl-carrier protein + ADP + Phosphate
  Hydrogencarbonate + ATP + Holo-[carboxylase] => ADP + Carboxybiotin-carboxyl-carrier protein + Phosphate
  ATP + Holo-[carboxylase] + Hydrogencarbonate => ADP + Phosphate + Carboxybiotin-carboxyl-carrier protein
  ATP + Hydrogencarbonate + Holo-[carboxylase] => Phosphate + ADP + Carboxybiotin-carboxyl-carrier protein
  Hydrogencarbonate + ATP + Holo-[carboxylase] => Phosphate + Carboxybiotin-carboxyl-carrier protein + ADP
  ATP + Holo-[carboxylase] + Hydrogencarbonate => Carboxybiotin-carboxyl-carrier protein + Phosphate + ADP
  values for mutant R338Q, pH 8.0, 25.0 °C: Km(Holo-[carboxylase]) 0.143 M
  values for mutant R338S, pH 8.0, 25.0 °C: Km(Holo-[carboxylase]) 0.025 M
  values for mutant M169K, pH 8.0, 25.0 °C: Km(Holo-[carboxylase]) 0.056 M